Pathway: Cofactor biosynthesis
Organism: Methanothermobacter thermautotrophicus (strain Winter) (Methanobacterium thermoautotrophicum)

Class: Cofactor biosynthesis

Member: Iron-guanylylpyridinol cofactor biosynthesis protein HcgF, gene hcgF, UniProt Q50521, EC 2.3.1.-
  guanylylpyridinol-AMP + L-cysteinyl-[protein] => S-guanylylpyridinol-L-cysteinyl-[protein] + AMP + H(+) [RHEA:85899]
  Evidence for the pathway: by sequence model
